Curated chemical-gene interactions, Comparative Toxicogenomics Database (part 4 of 4)
Organism: Homo sapiens

- the compound results in increased expression of and results in increased stability of TP53 mRNA (PMID 37350228)
- the compound inhibits the reaction [arsenite results in increased degradation of TXNL1 protein] (PMID 19349280)
- the compound inhibits the reaction [[Fluorouracil co-treated with Cisplatin] results in decreased stability of TYMP protein] (PMID 21444628)
- the compound inhibits the reaction [tanespimycin inhibits the reaction [salinomycin results in increased expression of TYMP protein]] (PMID 30796972)
- the compound inhibits the reaction [cinobufagin results in decreased expression of TYMS protein] (PMID 35427566)
- the compound inhibits the reaction [[Fluorouracil co-treated with Cisplatin] results in decreased stability of TYMS protein] (PMID 21444628)
- the compound inhibits the reaction [huachansu results in decreased expression of TYMS protein] (PMID 39949800)
- the compound inhibits the reaction [trichostatin A results in decreased expression of TYMS protein] (PMID 17172411)
- the compound inhibits the reaction [Nitrogen deficiency results in decreased expression of ULK1 protein] (PMID 27629431)
- the compound inhibits the reaction [nickel sulfate results in decreased expression of USP28 protein] (PMID 20046830)
- the compound inhibits the reaction [Oxygen deficiency results in decreased expression of USP28 protein] (PMID 20046830)
- the compound inhibits the reaction [Sirolimus inhibits the reaction [[[sodium arsenite results in increased abundance of Arsenic] which co-treated with Benzo(a)pyrene] results in increased expression of USP7 protein]] (PMID 32802178)
- the compound inhibits the reaction [Wortmannin inhibits the reaction [[[sodium arsenite results in increased abundance of Arsenic] which co-treated with Benzo(a)pyrene] results in increased expression of USP7 protein]] (PMID 32802178)
- the compound inhibits the reaction [andrographolide results in decreased expression of VEGFA mRNA] (PMID 28651835)
- the compound inhibits the reaction [andrographolide results in decreased expression of VEGFA protein] (PMID 28651835)
- the compound inhibits the reaction [Curcumin results in decreased expression of WWTR1 protein] (PMID 33539684)
- the compound inhibits the reaction [tcdA protein, Clostridium difficile results in decreased expression of WWTR1 protein] (PMID 33251692)
- the compound inhibits the reaction [toxB protein, Clostridium difficile results in decreased expression of WWTR1 protein] (PMID 33251692)
- 4-phenylbutyric acid inhibits the reaction [the compound results in increased expression of XBP1 protein alternative form] (PMID 27638906)
- XBP1 protein results in decreased susceptibility to the compound (PMID 19135031)
- the compound inhibits the reaction [Cannabidiol results in decreased expression of XIAP protein] (PMID 31699976)
- the compound inhibits the reaction [diallyl trisulfide results in decreased expression of XIAP protein] (PMID 21411500)
- the compound inhibits the reaction [[pifithrin co-treated with Topotecan] results in increased degradation of XIAP protein] (PMID 19812371)
- the compound inhibits the reaction [sodium arsenite results in decreased expression of XIAP protein] (PMID 22627131)
- the compound promotes the reaction [Cannabidiol results in increased ubiquitination of XIAP protein] (PMID 31699976)
- the compound promotes the reaction [trimethyltin chloride results in decreased expression of XIAP protein] (PMID 23423712)
- Cannabidiol promotes the reaction [the compound results in increased ubiquitination of XIAP protein] (PMID 31699976)
- the compound inhibits the reaction [sodium arsenite results in decreased expression of XPC protein] (PMID 28237621)
- the compound inhibits the reaction [tcdA protein, Clostridium difficile results in decreased expression of YAP1 protein] (PMID 33251692)
- the compound inhibits the reaction [toxB protein, Clostridium difficile results in decreased expression of YAP1 protein] (PMID 33251692)
- the compound inhibits the reaction [hydroquinone results in decreased expression of ZFP36 protein] (PMID 23288922)

Effects on cell and tissue processes:
- 1-Methyl-4-phenylpyridinium inhibits the reaction [the compound results in increased aggresome assembly], in Neural Stem Cells, Cell Line (PMID 26409479)
- the compound results in increased aggresome assembly, in Neural Stem Cells, Cell Line, Tumor (PMID 26409479)
- Paraquat inhibits the reaction [the compound results in increased aggresome assembly], in Neural Stem Cells, Cell Line, Tumor (PMID 26409479)
- [the compound co-treated with BAX protein] results in increased apoptotic process, in HCT116 Cells (PMID 17912641)
- [the compound co-treated with BAX protein] results in increased apoptotic process, in Prostate, Cell Line, Tumor (PMID 17912641)
- [the compound co-treated with LAQ824] results in increased apoptotic process, in Neuroglia, Cell Line, Tumor (PMID 18445700)
- [the compound co-treated with trichostatin A] results in increased apoptotic process, in Neuroglia, Cell Line, Tumor (PMID 18445700)
- the compound inhibits the reaction [[alvocidib co-treated with TNFSF10 protein] results in increased apoptotic process], in Breast, Cell Line, Tumor (PMID 16951203)
- the compound inhibits the reaction [[Docetaxel promotes the reaction [alvocidib results in increased apoptotic process]] which results in decreased expression of AKT1 protein], in Prostate, Cell Line, Tumor (PMID 16731754)
- the compound inhibits the reaction [[Docetaxel promotes the reaction [alvocidib results in increased apoptotic process]] which results in decreased expression of XIAP protein], in Prostate, Cell Line, Tumor (PMID 16731754)
- the compound promotes the reaction [Arsenic Trioxide results in increased apoptotic process], in Fibroblasts, Cell Line, Tumor (PMID 25449439)
- the compound promotes the reaction [Sorafenib results in increased apoptotic process], in Lung, Cell Line, Tumor (PMID 16985072)
- the compound results in increased apoptotic process, in Blood, Cell Line, Tumor (PMID 16617327)
- Cycloheximide inhibits the reaction [[the compound co-treated with BAX protein] results in increased apoptotic process], in HCT116 Cells (PMID 17912641)
- Cycloheximide inhibits the reaction [[the compound co-treated with BAX protein] results in increased apoptotic process], in Prostate, Cell Line, Tumor (PMID 17912641)
- Dactinomycin inhibits the reaction [[the compound co-treated with BAX protein] results in increased apoptotic process], in HCT116 Cells (PMID 17912641)
- Dactinomycin inhibits the reaction [[the compound co-treated with BAX protein] results in increased apoptotic process], in Prostate, Cell Line, Tumor (PMID 17912641)
- SCIO-469 promotes the reaction [the compound results in increased apoptotic process], in Blood, Cell Line, Tumor (PMID 16617327)
- [XBP1 mutant form co-treated with the compound] promotes the reaction [Tobacco Smoke Pollution analog results in increased apoptotic process], in Retina, Epithelial Cells, Cell Line (PMID 25568320)
- the compound promotes the reaction [Arsenic Trioxide results in increased autophagy], in Fibroblasts, Cell Line, Tumor (PMID 25449439)
- [the compound co-treated with Chloroquine] promotes the reaction [alpha-pyrrolidinononanophenone results in increased cell death], in Neurons, Cell Line, Tumor (PMID 28578026)
- the compound promotes the reaction [alpha-pyrrolidinononanophenone results in increased cell death], in Neurons, Cell Line, Tumor (PMID 28578026)
- the compound promotes the reaction [sibutramine results in increased cell death], in Aorta, Endothelial Cells (PMID 27838152)
- the compound results in increased cell death, in HCT116 Cells (PMID 17912641)
- the compound results in increased cell death, in Prostate, Cell Line, Tumor (PMID 17912641)
- the compound results in increased cell death, in HeLa Cells (PMID 24748653)
- the compound results in increased cell death, in Neurons, Cell Line, Tumor (PMID 28359145)
- Cycloheximide inhibits the reaction [the compound results in increased cell death], in HCT116 Cells (PMID 17912641)
- Cycloheximide inhibits the reaction [the compound results in increased cell death], in Prostate, Cell Line, Tumor (PMID 17912641)
- Dactinomycin inhibits the reaction [the compound results in increased cell death], in HCT116 Cells (PMID 17912641)
- Dactinomycin inhibits the reaction [the compound results in increased cell death], in Prostate, Cell Line, Tumor (PMID 17912641)
- PTPN1 protein affects the reaction [the compound results in increased cell death], in Neurons, Cell Line, Tumor (PMID 28359145)
- the compound promotes the reaction [1,4-naphthoquinone results in decreased cell growth], in Neurons, Cell Line, Tumor (PMID 29108775)
- the compound results in decreased cell growth, in Neurons, Cell Line, Tumor (PMID 28688199)
- the compound inhibits the reaction [[tricarbonyldichlororuthenium (II) dimer results in decreased cell population proliferation] which results in increased degradation of TP53 protein mutant form], in Breast, Cell Line, Tumor (PMID 24211270)
- the compound promotes the reaction [Arsenic Trioxide results in decreased cell population proliferation], in Fibroblasts, Cell Line, Tumor (PMID 25449439)
- the compound promotes the reaction [cadmium acetate results in decreased cell population proliferation], in Nasal Septum, Cell Line, Tumor (PMID 21787718)
- the compound results in decreased cell population proliferation, in Blood, Cell Line, Tumor (PMID 16617327)
- the compound results in decreased cell population proliferation, in Esophagus, Cell Line, Tumor (PMID 18790767)
- SCIO-469 promotes the reaction [the compound results in decreased cell population proliferation], in Blood, Cell Line, Tumor (PMID 16617327)
- [XBP1 mutant form co-treated with the compound] promotes the reaction [Tobacco Smoke Pollution analog results in decreased cell population proliferation], in Retina, Epithelial Cells, Cell Line (PMID 25568320)
- [Nitrofurantoin affects the susceptibility to the compound] which affects cellular metabolic process, in Hep G2 Cells (PMID 34021431)
- the compound inhibits the reaction [Doxorubicin results in increased cellular response to DNA damage stimulus], in Bone and Bones, Cell Line, Tumor (PMID 26317544)
- the compound results in increased cellular response to unfolded protein, in HCT116 Cells (PMID 17912641)
- the compound results in increased cellular response to unfolded protein, in Alveolar Epithelial Cells (PMID 27638906)
- Cycloheximide inhibits the reaction [the compound results in increased cellular response to unfolded protein], in HCT116 Cells (PMID 17912641)
- Dactinomycin inhibits the reaction [the compound results in increased cellular response to unfolded protein], in HCT116 Cells (PMID 17912641)
- the compound results in increased DNA-binding transcription factor activity, in Human Umbilical Vein Endothelial Cells (PMID 24619424)
- [Nitrofurantoin affects the susceptibility to the compound] which affects glutathione metabolic process, in Hep G2 Cells, Intracellular Space (PMID 34021431)
- [[Nitrofurantoin affects the susceptibility to the compound] which affects glutathione metabolic process] which affects the abundance of Glutathione, in Hep G2 Cells, Intracellular Space (PMID 34021431)
- the compound affects histone H3 acetylation, in MCF-7 Cells (PMID 31806706)
- the compound inhibits the reaction [Formaldehyde results in decreased histone H3 acetylation], in Lung, Cell Line, Cytosol (PMID 28937961)
- the compound results in increased histone H3-K27 acetylation, in MCF-7 Cells (PMID 31806706)
- [the compound results in increased histone H3-K27 acetylation] which results in increased positive regulation of gene expression, in MCF-7 Cells (PMID 31806706)
- the compound affects histone H3-K36 trimethylation, in MCF-7 Cells (PMID 31806706)
- [the compound affects histone H3-K36 trimethylation] which affects regulation of gene expression, in MCF-7 Cells (PMID 31806706)
- [Nitrofurantoin affects the susceptibility to the compound] which affects lactate dehydrogenase activity, in Hep G2 Cells, Extracellular Space (PMID 34021431)
- the compound inhibits the reaction [[[Air Pollutants results in increased abundance of Particulate Matter] which results in increased modulation by virus of host process] which results in decreased phosphorylation of IRF3 protein], in A549 Cells (PMID 31669364)
- the compound results in increased negative regulation of cell population proliferation, in HeLa Cells (PMID 30186748)
- the compound affects negative regulation of ERK1 and ERK2 cascade, in Cell Line, Tumor (PMID 23423712)
- the compound affects negative regulation of I-kappaB kinase/NF-kappaB signaling, in Cell Line, Tumor (PMID 23423712)
- the compound results in increased negative regulation of mitotic cell cycle, in HeLa Cells (PMID 24748653)
- the compound promotes the reaction [sodium arsenite results in increased negative regulation of proteasomal protein catabolic process], in Liver, Hepatocytes, Cell Line (PMID 32301004)
- the compound results in increased negative regulation of proteasomal protein catabolic process, in Kidney Tubules, Proximal, Epithelial Cells, Cell Line, Transformed (PMID 30703377)
- the compound results in increased negative regulation of proteasomal protein catabolic process, in HL-60 Cells (PMID 30703377)
- the compound results in increased negative regulation of proteasomal protein catabolic process, in Liver, Hepatocytes, Cell Line (PMID 32301004)
- the compound results in increased negative regulation of proteasomal protein catabolic process, in HeLa Cells (PMID 30186748)
- sodium arsenite promotes the reaction [the compound results in increased negative regulation of proteasomal protein catabolic process], in Liver, Hepatocytes, Cell Line (PMID 32301004)
- the compound results in increased phosphorylation of RNA polymerase II C-terminal domain, in MCF-7 Cells (PMID 31806706)
- [the compound results in increased phosphorylation of RNA polymerase II C-terminal domain] which results in increased positive regulation of transcription by RNA polymerase II, in MCF-7 Cells (PMID 31806706)
- the compound affects positive regulation of apoptotic process, in Skin, Epithelial Cells, Cell Line, Tumor (PMID 22321511)
- the compound promotes the reaction [trimethyltin chloride affects positive regulation of apoptotic process], in Cell Line, Tumor (PMID 23423712)
- Ammonium Chloride promotes the reaction [[the compound co-treated with Arsenic Trioxide] results in increased positive regulation of autophagy], in Lymphocytes, Cell Line, Tumor (PMID 25446377)
- Ammonium Chloride promotes the reaction [the compound results in increased positive regulation of autophagy], in Lymphocytes, Cell Line, Tumor (PMID 25446377)
- [Arsenic Trioxide co-treated with the compound] results in increased positive regulation of autophagy, in U937 Cells (PMID 25446377)
- [Arsenic Trioxide co-treated with the compound] results in increased positive regulation of autophagy, in Lymphocytes, Cell Line, Tumor (PMID 25446377)
- the compound inhibits the reaction [Arsenic Trioxide results in increased positive regulation of autophagy], in Lymphocytes, Cell Line, Tumor (PMID 25446377)
- the compound promotes the reaction [Arsenic Trioxide results in increased positive regulation of autophagy], in U937 Cells (PMID 25446377)
- the compound results in increased positive regulation of autophagy, in U937 Cells (PMID 25446377)
- the compound results in increased positive regulation of autophagy, in Lymphocytes, Cell Line, Tumor (PMID 25446377)
- the compound results in increased positive regulation of autophagy, in Neural Stem Cells, Cell Line, Tumor (PMID 26409479)
- Vincristine inhibits the reaction [[Arsenic Trioxide co-treated with the compound] results in increased positive regulation of autophagy], in Lymphocytes, Cell Line, Tumor (PMID 25446377)
- the compound inhibits the reaction [Arsenic Trioxide results in increased positive regulation of cell death], in Lymphocytes, Cell Line, Tumor (PMID 25446377)
- the compound promotes the reaction [Arsenic Trioxide results in increased positive regulation of cell death], in U937 Cells (PMID 25446377)
- the compound results in increased positive regulation of cell death, in Neural Stem Cells, Cell Line, Tumor (PMID 26409479)
- Valproic Acid promotes the reaction [the compound inhibits the reaction [Arsenic Trioxide results in increased positive regulation of cell death]], in Lymphocytes, Cell Line, Tumor (PMID 25446377)
- the compound inhibits the reaction [Dichlorodiphenyl Dichloroethylene results in increased positive regulation of cell population proliferation], in Hep G2 Cells (PMID 25263748)
- [the compound affects the localization of RELA protein] inhibits the reaction [trimethyltin chloride affects positive regulation of ERK1 and ERK2 cascade], in Cell Line, Tumor (PMID 23423712)
- the compound inhibits the reaction [[Arsenic Trioxide co-treated with PD 173074] results in decreased positive regulation of ERK1 and ERK2 cascade], in Lung, Epithelial Cells, Cell Line, Tumor (PMID 27794399)
- the compound inhibits the reaction [Dichlorodiphenyl Dichloroethylene results in decreased positive regulation of glutathione biosynthetic process], in Hep G2 Cells (PMID 25263748)
- [the compound affects the localization of RELA protein] promotes the reaction [trimethyltin chloride affects positive regulation of JNK cascade], in Cell Line, Tumor (PMID 23423712)
- [Arsenic Trioxide co-treated with the compound] results in decreased positive regulation of mitochondrial membrane potential, in U937 Cells (PMID 25446377)
- [Valproic Acid co-treated with Vincristine co-treated with the compound] results in decreased positive regulation of mitochondrial membrane potential, in Lymphocytes, Cell Line, Tumor (PMID 25446377)
- [Valproic Acid co-treated with Vincristine] inhibits the reaction [the compound inhibits the reaction [Arsenic Trioxide results in increased positive regulation of mitochondrial membrane potential]], in Lymphocytes, Cell Line, Tumor (PMID 25446377)
- [Valproic Acid co-treated with Vincristine] promotes the reaction [[Arsenic Trioxide co-treated with the compound] results in decreased positive regulation of mitochondrial membrane potential], in Lymphocytes, Cell Line, Tumor (PMID 25446377)
- the compound inhibits the reaction [trimethyltin chloride affects positive regulation of NIK/NF-kappaB signaling], in Cell Line, Tumor (PMID 23423712)
- [the compound affects the localization of RELA protein] inhibits the reaction [trimethyltin chloride affects positive regulation of p38MAPK cascade], in Cell Line, Tumor (PMID 23423712)
- the compound inhibits the reaction [1-Methyl-4-phenylpyridinium results in increased positive regulation of proteasomal protein catabolic process], in Neural Stem Cells, Cell Line, Tumor (PMID 26409479)
- the compound results in decreased positive regulation of proteasomal protein catabolic process, in Neural Stem Cells, Cell Line, Tumor (PMID 26409479)
- the compound results in decreased positive regulation of proteasomal protein catabolic process, in Cell-Free System (PMID 26961980)
- the compound results in decreased positive regulation of proteasomal ubiquitin-dependent protein catabolic process, in Mammary Glands, Human, Cell Line, Tumor (PMID 27989139)
- [the compound results in decreased positive regulation of proteasomal ubiquitin-dependent protein catabolic process] which results in decreased degradation of RAD51 protein modified form, in Mammary Glands, Human, Cell Line, Tumor (PMID 27989139)
- the compound inhibits the reaction [PD 173074 results in decreased positive regulation of protein kinase B signaling], in Lung, Epithelial Cells, Cell Line, Tumor (PMID 27794399)
- the compound inhibits the reaction [sodium arsenite results in increased positive regulation of protein localization to centrosome], in HEK293 Cells (PMID 24942733)
- the compound inhibits the reaction [[sodium arsenite results in increased positive regulation of protein localization to centrosome] which affects the localization of LRRK2 protein], in HEK293 Cells (PMID 24942733)
- the compound results in increased positive regulation of protein localization to nucleus, in HeLa Cells (PMID 30186748)
- [the compound results in increased positive regulation of protein localization to nucleus] which affects the localization of HSF1 protein, in HeLa Cells (PMID 30186748)
- [the compound results in increased positive regulation of protein localization to nucleus] which affects the localization of HSF2 protein, in HeLa Cells (PMID 30186748)
- [the compound results in increased positive regulation of protein localization to nucleus] which affects the localization of NFE2L2 protein, in HeLa Cells (PMID 30186748)
- the compound inhibits the reaction [Nitrogen deficiency results in decreased positive regulation of protein ubiquitination], in Lung, Cell Line, Tumor (PMID 27629431)
- the compound promotes the reaction [cerous chloride results in increased positive regulation of protein ubiquitination], in MDA-MB-231 Cells (PMID 38253231)
- the compound promotes the reaction [lanthanum chloride results in increased positive regulation of protein ubiquitination], in MDA-MB-231 Cells (PMID 38253231)
- the compound results in decreased proteasomal protein catabolic process, in Jurkat Cells (PMID 23134680)
- the compound results in decreased proteasomal protein catabolic process, in Granulocyte Precursor Cells, Cell Line, Tumor (PMID 33550458)
- the compound results in decreased proteasome-activating activity, in Hep G2 Cells (PMID 36576707)
- [the compound results in decreased proteasome-activating activity] which results in decreased degradation of TFAP2A protein, in Hep G2 Cells (PMID 36576707)
- LINC-ROR promotes the reaction [[the compound results in decreased proteasome-activating activity] which results in decreased degradation of TFAP2A protein], in Hep G2 Cells (PMID 36576707)
- [the compound co-treated with Formaldehyde] results in increased proteasome binding, in Lung, Cell Line, Tumor (PMID 35504338)
- [[the compound co-treated with Formaldehyde] results in increased proteasome binding] which binds to HIF1A protein modified form, in Lung, Cell Line, Tumor (PMID 35504338)
- the compound promotes the reaction [Rotenone results in increased protein lipidation], in Neurons, Cell Line, Tumor (PMID 32001317)
- the compound promotes the reaction [Rotenone results in increased protein lipidation], in Neurons, Cell Line, Tumor, Mitochondria (PMID 32001317)
- the compound results in increased protein polyubiquitination, in Breast, Cell Line, Tumor (PMID 31276663)
- 1-Methyl-4-phenylpyridinium inhibits the reaction [the compound results in increased protein ubiquitination], in Neural Stem Cells, Cell Line (PMID 26409479)
- the compound affects protein ubiquitination, in Skin, Epithelial Cells, Cell Line, Tumor (PMID 22321511)
- the compound results in increased protein ubiquitination, in HCT116 Cells (PMID 17912641)
- the compound results in increased protein ubiquitination, in Neural Stem Cells, Cell Line, Tumor (PMID 26409479)
- Cycloheximide inhibits the reaction [the compound results in increased protein ubiquitination], in HCT116 Cells (PMID 17912641)
- Cycloheximide inhibits the reaction [the compound results in increased protein ubiquitination], in Neural Stem Cells, Cell Line, Tumor (PMID 26409479)
- Dactinomycin inhibits the reaction [the compound results in increased protein ubiquitination], in HCT116 Cells (PMID 17912641)
- Paraquat inhibits the reaction [the compound results in increased protein ubiquitination], in Neural Stem Cells, Cell Line, Tumor (PMID 26409479)
- the compound results in decreased regulation of chromosome segregation, in Colon, Cell Line, Tumor (PMID 24976383)
- the compound affects regulation of JNK cascade, in Cell Line, Tumor (PMID 23423712)
- the compound results in decreased regulation of p38MAPK cascade, in Cell Line, Tumor (PMID 23423712)
- the compound results in increased response to endoplasmic reticulum stress, in Alveolar Epithelial Cells (PMID 27638906)
- the compound results in increased stress granule assembly, in HeLa Cells (PMID 37350228)
- the compound affects triglyceride metabolic process, in Hep G2 Cells (PMID 34516972)
- [the compound affects triglyceride metabolic process] which results in increased secretion of Triglycerides, in Hep G2 Cells (PMID 34516972)
- the compound promotes the reaction [[[Cadmium Chloride results in increased abundance of Cadmium] which affects triglyceride metabolic process] which results in increased secretion of Triglycerides], in Hep G2 Cells (PMID 34516972)
- the compound affects tRNA transcription by RNA polymerase III, in Hep G2 Cells (PMID 31645432)
- the compound inhibits the reaction [GW 4064 results in decreased wound healing, spreading of cells], in Urinary Bladder, Cell Line, Tumor (PMID 38216027)

Compound: benzyloxycarbonylleucyl-leucyl-leucine aldehyde (MeSH C072553)
